A glycan

[Properties]
  Mass: 711.4
  Composition: (GlcN)2 (LAra4N)1 (P)3

This glycan is (GlcN)2 (LAra4N)1 (P)3.
KEGG glycan G06383

[Cross-references]
  CCSD
  GlyTouCan: G18882US
  JCGGDB: JCGG-STR025600
